Relations of Homo sapiens ZNF705A in Comparative Toxicogenomics Database, through Pathway Commons

ZNF705A is affected by atrazine [PMID 22378314]; benzo[a]pyrene [PMID 27901495]; bisphenol A [PMID 31601247]; fulvestrant [PMID 31601247]; sodium arsenite [PMID 29301061].